H4C14 (Homo sapiens): relations recorded in NCI Pathway Interaction Database
The pairs below are inferred automatically from reactions and complexes. Any citations are for those, not for the pair itself.

H4C14 has its state changed by HDAC10 [PMID 8843877, 9139820, 9150135, 9150137, 9651585, 9790534 and 51 more]; HDAC9.